Mitochondrial carnitine/acylcarnitine carrier protein (gene SLC25A20, UniProt O43772, HMDBP02794, locus 3p21.31); also called CAC, Carnitine/acylcarnitine translocase, Solute carrier family 25 member 20

Organism: Homo sapiens
Type: enzyme
Location: Mitochondrion inner membrane; Multi-pass membrane protein
General function: Involved in transporter activity
Specific function: Mediates the transport of acylcarnitines of different length across the mitochondrial inner membrane from the cytosol to the mitochondrial matrix for their oxidation by the mitochondrial fatty acid-oxidation pathway.
Domains: Mito_carr (PF00153)

Pathways
Acylcarnitine (13Z,16Z)-Hexacosa-13,16-dienoylcarnitine (SMP0123313); Acylcarnitine (17Z)-Hexacos-17-enoylcarnitine (SMP0123312); Acylcarnitine (2S,3R)-3-Hydroxy-2-methylbutanoylcarnitine (SMP0123317); Acylcarnitine (7Z,9Z,12Z,15Z,18Z,21Z)-tetracosa-7,9,12,15,18,21-hexaenoylcarnitine (SMP0123309); Acylcarnitine 3-Hydroxydecanoylcarnitine (SMP0123308); Acylcarnitine Heptacosanoylcarnitine (SMP0123314); Acylcarnitine Hexacosanoylcarnitine (SMP0123311); Acylcarnitine Nonacosanoylcarnitine (SMP0123316); Acylcarnitine Octacosanoylcarnitine (SMP0123315); Acylcarnitine Pentacosanoylcarnitine (SMP0123310); Adrenoleukodystrophy, X-linked (SMP00516); Biosynthesis of unsaturated fatty acids (map01040); Carnitine-acylcarnitine translocase deficiency (SMP00517); Mitochondrial Beta-Oxidation of Long Chain Saturated Fatty Acids (SMP00482); Mitochondrial Beta-Oxidation of Medium Chain Saturated Fatty Acids (SMP00481); Oxidation of Branched Chain Fatty Acids (SMP00030)

Associated metabolites
L-Acetylcarnitine; Caproic acid; Caprylic acid; Capric acid; Dodecanoic acid; 4,8 Dimethylnonanoyl carnitine; Propionylcarnitine; L-Carnitine (PMID 12882971, 15515015, 15757911)

Gene Ontology
Biological process: regulation of fatty acid oxidation; cellular lipid metabolic process; carnitine shuttle; small molecule metabolic process
Cellular component: mitochondrial inner membrane; integral to membrane
Component: mitochondrial inner membrane; organelle inner membrane; organelle membrane; membrane; cell part
Function: binding; transporter activity
Process: establishment of localization; transport; transmembrane transport

References
PMID 14702039, PMID 15489334, PMID 9399886, PMID 9837782, PMID 12859414, PMID 15057979, PMID 15365988